pyranoprofen
organism not stated, Comparative Toxicogenomics Database, MeSH C043940

Pyranoprofen results in decreased activity of protein:
- PTGS2 (PMID 16473424)
